Organism: Homo sapiens
Source: CollecTRI2
Regulator class: candidate transcription cofactor
Content: signed links from curated resources and from text mining of abstracts (ExTRI2); counts in brackets are statements of an increase or a decrease

Activated targets (9):
- MIR373 (microRNA 373): ExTRI2; PMID 30284194
- GJA1 (gap junction protein alpha 1): ExTRI2 (3 up, 0 down); PMID 31695409, 11280719
- DAPK1 (death associated protein kinase 1): ExTRI2 (2 up, 0 down); PMID 28339067, 35449111
- HCG11 (HLA complex group 11): ExTRI2; PMID 34054958
- ING4 (inhibitor of growth family member 4): ExTRI2 (2 up, 0 down); PMID 21056991
- P2RY2 (purinergic receptor P2Y2): ExTRI2; PMID 23593560
- GJB2 (gap junction protein beta 2): ExTRI2 (2 up, 0 down); PMID 24260596
- CDH1 (cadherin 1): ExTRI2; PMID 26433658
- MIR146B (microRNA 146b): ExTRI2 (2 up, 0 down); PMID 19190326, 30284194

Repressed targets (21):
- MMP9 (matrix metallopeptidase 9): ExTRI2; PMID 26433658
- MIR335 (microRNA 335): ExTRI2; PMID 30284194
- PRAP1 (proline rich acidic protein 1): ExTRI2 (0 up, 6 down); PMID 19165610, 24879377, 22085717
- FSCN1 (fascin actin-bundling protein 1): ExTRI2; PMID 16681721, 26328523
- TWIST1 (twist family bHLH transcription factor 1): ExTRI2 (0 up, 4 down); PMID 25368381, 26520789
- SPP1 (secreted phosphoprotein 1): ExTRI2 (1 up, 14 down); PMID 22927944, 17227585, 20215788, 28339067, 24984534, 22085717, 18211900, 26328523 and 2 more
- MIR520C (microRNA 520c): ExTRI2; PMID 30284194
- MMP2 (matrix metallopeptidase 2): ExTRI2 (0 up, 2 down); PMID 24879377, 26433658
- SCIN (scinderin): ExTRI2; PMID 30034938
- EGFR (epidermal growth factor receptor): ExTRI2 (0 up, 3 down); PMID 18664570, 20083343, 18211900, 19585508
- RELA (RELA proto-oncogene, NF-kB subunit): ExTRI2 (0 up, 3 down); PMID 24984534
- RHOC (ras homolog family member C): ExTRI2; PMID 19585508
- LGALS4 (galectin 4): ExTRI2; PMID 14581478
- PLAU (plasminogen activator, urokinase): ExTRI2 (0 up, 4 down); PMID 24984534, 15867352, 30284194
- HIF1A (hypoxia inducible factor 1 subunit alpha): ExTRI2 (0 up, 3 down); PMID 26520789
- CRYAB (crystallin alpha B): ExTRI2; PMID 15168732
- CXCR4 (C-X-C motif chemokine receptor 4): ExTRI2 (1 up, 3 down); PMID 18502034, 22200669
- IL6 (interleukin 6): ExTRI2 (1 up, 2 down); PMID 20935672, 26328523
- SNAI1 (snail family transcriptional repressor 1): ExTRI2 (0 up, 2 down); PMID 26520789
- GJB1 (gap junction protein beta 1): ExTRI2; PMID 11280719
- MIR10B (microRNA 10b): ExTRI2 (0 up, 3 down); PMID 23390556, 30284194, 19585508

Targets with no sign in the literature, given a positive sign by the database's default rules (15):
- B4GAT1 (beta-1,4-glucuronyltransferase 1): ExTRI2; PMID 11774238
- BSG (basigin (Ok blood group)): ExTRI2; PMID 28121354
- COL5A2 (collagen type V alpha 2 chain): ExTRI2; PMID 30416854
- INSIG2 (insulin induced gene 2): ExTRI2; PMID 30416854
- KLK11 (kallikrein related peptidase 11): ExTRI2; PMID 30416854
- LILRB1 (leukocyte immunoglobulin like receptor B1): ExTRI2; PMID 29890825
- MIR151B (microRNA 151b): ExTRI2; PMID 29890825
- MRPL33 (mitochondrial ribosomal protein L33): ExTRI2; PMID 30416854
- OLFML3 (olfactomedin like 3): ExTRI2; PMID 30416854
- RIN1 (Ras and Rab interactor 1): ExTRI2; PMID 11774238
- SLC1A1 (solute carrier family 1 member 1): ExTRI2; PMID 30416854
- STAT3 (signal transducer and activator of transcription 3): ExTRI2; PMID 25182004
- TP53 (tumor protein p53): ExTRI2; PMID 31695409
- VIM (vimentin): ExTRI2; PMID 30416854
- ZEB1 (zinc finger E-box binding homeobox 1): ExTRI2; PMID 34096224

Regulator: BRMS1 (BRMS1 transcriptional repressor and anoikis regulator)
